# ArcR - Staphylococcaceae

Organism: Staphylococcaceae
Source: RegPrecise 3
Regulator type: Transcription factor
Regulation mode: activator
Genomes: Staphylococcus aureus subsp. aureus N315 (5 genes); Staphylococcus epidermidis ATCC 12228 (7 genes); Staphylococcus haemolyticus JCSC1435 (3 genes); Staphylococcus carnosus subsp. carnosus TM300 (3 genes); Staphylococcus capitis SK14 (5 genes)
Most common sites: ATGTGAATATAATCACAT, ATGTGATAATCATCACGA, TTGTGAATTAAATCACAC, ATGTGAAAACAATCACAT, ATGTGATTTTAATCACAT, TTGTGAATATAATCACAT

Regulated gene orthologs, most conserved first:
- arcA (arginine deiminase): 5 of 5 genomes (SA2428, SE2217, SH0367, Sca_2085, STACA0001_1845)
- arcD (arginine/ornithine antiporter): 4 of 5 genomes (SA2426, SH0368, Sca_2084, STACA0001_1843)
- arcR (transcription regulator of arginine catabolism, Crp/Fnr family): 4 of 5 genomes (SA2424, SH0369, Sca_2083, STACA0001_1841)
- arcB (ornithine carbamoyltransferase): 3 of 5 genomes (SA2427, SE2216, STACA0001_1844)
- arcC (carbamate kinase): 3 of 5 genomes (SA2425, SE0102, STACA0001_1842)
- arcA2 (arginine deiminase): 1 of 5 genomes (SE0106)
- arcD2 (arginine/ornithine antiporter): 1 of 5 genomes (SE0105)
- arcR2 (transcription regulator of arginine catabolism, Crp/Fnr family): 1 of 5 genomes (SE0104)
- arcB2 (ornithine carbamoyltransferase): 1 of 5 genomes (SE0103)

Biological process: Arginine degradation
Effector: Arginine
Regulator family: CRP
